Pathway figure: Model depicting cascade of the anti-inflammatory effect of ciprofloxacin and levofloxacin, targeting TLR4–MD-2 complex
Paper: Ciprofloxacin and levofloxacin attenuate microglia inflammatory response via TLR4/NF-kB pathway. Morena Zusso, et al. J Neuroinflammation. 2019;16:148. PMC6637517, F6
Candidate Homo sapiens genes, from OCR of the figure and alias matching: LBP, TLR4, CD14, IL1B, AN

Caption: Model depicting cascade of the anti-inflammatory effect of ciprofloxacin and levofloxacin, targeting TLR4–MD-2 complex. LBP facilitates transfer of LPS monomers to CD14, which subsequently shifts the endotoxin to TLR4/MD-2 complex, then leading to formation of TLR4/MD2/LPS ternary complex and its subsequently dimerization. Dimerization of the receptor complex induces the activation of intracellular signaling pathways that involve NF-κB activation and lead to production of pro-inflammatory cytokines (left panel). Fluoroquinolones, such as CPFX and LVFX, exert anti-inflammatory activity, through the inhibition of TLR4/MD2/LPS ternary complex formation, receptor dimerization, and NF-κB nuclear translocation (depicted in light colors in the right panel), resulting in a decreased production of pro-inflammatory cytokines. CD14 cluster of differentiation 14, CPFX ciprofloxacin, IL-1β interleukin-1 β, LBP LPS binding protein, LPS lipopolysaccharide, LVFX levofloxacin, MD-2 myeloid differentiation protein-2, TLR4 Toll-like receptor 4, TNF-α tumor necrosis factor-α
